Ortholog: D-glyceraldehyde dehydrogenase (NADP+)
KEGG ortholog K18128
Symbol: gadh
EC: 1.2.1.89

Reactions catalysed
- D-Glyceraldehyde + NADP+ + H2O <=> D-Glycerate + NADPH + H+ (R10615)

Pathways
- Pentose phosphate pathway (map00030)
- Metabolic pathways (map01100)
- Microbial metabolism in diverse environments (map01120)
- Carbon metabolism (map01200)

Modules
- Non-phosphorylative Entner-Doudoroff pathway, gluconate/galactonate => glycerate (M00309)

Functional classification
- Enzymes > 1. Oxidoreductases > 1.2  Acting on the aldehyde or oxo group of donors > 1.2.1  With NAD+ or NADP+ as acceptor > 1.2.1.89  D-glyceraldehyde dehydrogenase (NADP+)

Cross-references
- COG: COG1012
- GO: 0043796

References
- Reher M and Schonheit P. Glyceraldehyde dehydrogenases from the thermoacidophilic euryarchaeota Picrophilus torridus and Thermoplasma acidophilum, key enzymes of the non-phosphorylative Entner-Doudoroff pathway, constitute a novel enzyme family within the aldehyde dehydrogenase superfamily. FEBS Lett 580:1198-204 (2006) doi:10.1016/j.febslet.2006.01.029
